Poly(ribitol phosphate) teichoic acid biosynthesis in Streptococcus agalactiae serotype III (strain NEM316)

Class: Cell wall biogenesis

Member: Ribitol-5-phosphate cytidylyltransferase, gene tarI (gbs1487), UniProt Q8E4B4, EC 2.7.7.40
  D-ribitol 5-phosphate + CTP + H(+) = CDP-L-ribitol + diphosphate [RHEA:12456]
  Evidence for the pathway: by sequence model
